EC 1.1.1.1: alcohol dehydrogenase (BRENDA) (part 39 of 39)

Names used (continued):
- ADS1; Mycobacterium sp. [Takeda 2014]
- AFPDH; [Candida] maris [Kawano 2011]
- alcohol dehydrogenase; Rattus norvegicus [Muralidharan 1986]
- alcohol dehydrogenase 1; Saccharomyces cerevisiae, Mus musculus, Homo sapiens [Reverter-Branchat 2007, Haseba 2008, Ostberg 2013]
- alcohol dehydrogenase 1 (mutant enzyme S109P/L116S/Y294C); Saccharomyces cerevisiae [Laadan 2008]
- alcohol dehydrogenase 10; Saccharolobus solfataricus [Friest 2010]
- alcohol dehydrogenase 2; Zymomonas mobilis subsp. mobilis [Kannuchamy 2016]
- alcohol dehydrogenase 3; Mus musculus, Ogataea angusta [Staab 2008, Suwannarangsee 2012]
- alcohol dehydrogenase 5; Rattus norvegicus [Ostberg 2013]
- alcohol dehydrogenase class-P (UniProt); Arabidopsis thaliana [Dumont 2018]
- alcohol dehydrogenase D; Pyrococcus furiosus [Abdallah 2018, Solanki 2017]
- alcohol dehydrogenase GroES domain protein; Pyrobaculum calidifontis [Ashraf 2017a]
- alcohol dehydrogenase I; Saccharomyces cerevisiae [Kim 2002, Markossian 2008]
- alcohol dehydrogenase II; Zymomonas mobilis, Saccharomyces cerevisiae [Kalnenieks 2005, Maestre 2008]
- alcohol dependent dehydrogenase; Mus musculus [Staab 2008]
- alcohol-aldehyde/ketone oxidoreductase, NAD+-dependent (the enzyme transfers the pro-R hydrogen from coenzyme to substrate and is therefore an A-specific dehydrogenase); Saccharolobus solfataricus [Trincone 1990]
- alcohol:NAD+ oxidoreductase; Saccharomyces cerevisiae [Markossian 2008]
- aldehyde dehydrogenase; Homo sapiens [Orywal 2011]
- aldehyde/alcohol dehydrogenase; Thermoanaerobacter ethanolicus, Chlamydomonas reinhardtii [Peng 2008, Van Lis 2017]
- ALDH; Homo sapiens [Orywal 2011]
- alpha-ketoaldehyde dehydrogenase; Candida albicans [Kwak 2014]
- anti-Prelog reductase; Acetobacter aceti, Gluconacetobacter diazotrophicus, Komagataeibacter medellinensis, Aminobacter aminovorans, Acetobacter senegalensis, Komagataeibacter xylinus [Shah 2018]
- APE2239; Aeropyrum pernix [Hirakawa 2004]
- APE_2239.1 (locus name); Aeropyrum pernix [Guy 2003b]
- ARAD1B16786p; Blastobotrys adeninivorans [Kasprzak 2016]
- bi-functional alcohol/aldehyde dehydrogenase; Escherichia coli [Pony 2020]
- bifunctional acetaldehyde-alcohol dehydrogenase; Citrobacter sp. S-77 [Tsuji 2016b]
- bifunctional alcohol/aldehyde dehydrogenase (catalyzes reactions of EC 1.1.1.1 and EC 1.2.1.10); Parageobacillus thermoglucosidasius [Extance 2013]
- CHY1186; Carboxydothermus hydrogenoformans [Zhou 2013]
- class I ADH; Homo sapiens [Orywal 2011]
- class I ADH (isoenzyme); Homo sapiens [Jelski 2009]
- class I ADH (isozyme); Homo sapiens [Jelski 2008a]
- class I ALDH; Columba livia [Cederlund 2011]
- class II ADH; Homo sapiens [Orywal 2011]
- class II ADH (isoenzyme); Homo sapiens [Jelski 2009]
- class II ADH (isozyme); Homo sapiens [Jelski 2008a]
- class III ADH; Homo sapiens [Orywal 2011]
- class III alcohol dehydrogenase; Mus musculus [Haseba 2006]
- class IV ADH; Homo sapiens [Orywal 2011]
- class IV ADH (isozyme); Homo sapiens [Jelski 2008a]
- Cm-ADH2; Cucumis melo [Manriquez 2006]
- Cthe_0423; Acetivibrio thermocellus [Brown 2011, Chung 2014]
- DADH; Scaptodrosophila lebanonensis [Koumanov 2003]
- glutathione-dependent formaldehyde dehydrogenase/alcohol dehydrogenase (cf. EC 1.2.1.46); Bacillus subtilis [Ashraf 2017b]
- GSH-FDH/ADH; Bacillus subtilis [Ashraf 2017b]
- HLAD; Equus caballus [Cea 2009]
- hLADH; Equus caballus [Huang 2018]
- HpADH3; Ogataea angusta [Suwannarangsee 2012]
- HtADH; Geobacillus stearothermophilus [Zhang 2007]
- HvADH1; Haloferax volcanii [Timpson 2012]
- HVO_2428 (locus name); Haloferax volcanii [Timpson 2012]
- iron-containing alcohol dehydrogenase; Thermoanaerobacter sp. [Basen 2014]
- KlADH4; Kluyveromyces lactis [Mazzoni 2006]
- KlDH3; Kluyveromyces lactis [Mazzoni 2006]
- KmADH3; Kluyveromyces marxianus [Lertwattanasakul 2007]
- KmADH4; Kluyveromyces marxianus [Lertwattanasakul 2007]
- LSADH; Leifsonia sp. [Inoue 2005]
- medium chain alcohol dehydrogenase; Aeropyrum pernix [Guy 2003a]
- medium-chain NAD+-dependent ADH; Euglena gracilis [Palma-Gutierrez 2008]
- medium-chain secondary alcohol dehydrogenase; Rhodococcus ruber [Kosjek 2004]
- MGD; Candida albicans [Kwak 2014]
- NAD(H)-dependent alcohol dehydrogenase; Thermus thermophilus [Pennacchio 2008]
- NAD+-ADH; Euglena gracilis [Palma-Gutierrez 2008]
- NAD+-dependent (S)-stereospecific alcohol dehydrogenase; Saccharolobus solfataricus [Pennacchio 2009]
- NAD+-dependent alcohol dehydrogenase; Oenococcus oeni [Elleuche 2013]
- NAD+-dependent SDR; Sphingomonas sp. A1 [Beer 2018]
- NAD+-linked alcohol dehydrogenase 1; Candida albicans [Kwak 2014]
- NAD+-linked methylglyoxal dehydrogenase; Candida albicans [Kwak 2014]
- NAD-dependent alcohol dehydrogenase; Sulfurisphaera tokodaii [Kontani 2014]
- NAD-dependent medium-chain ADH; Sulfurisphaera tokodaii [Yanai 2009]
- NADH-dependent alcohol dehydrogenase; [Candida] maris, Acetobacter aceti, Gluconacetobacter diazotrophicus, Komagataeibacter medellinensis, Aminobacter aminovorans, Acetobacter senegalensis, Komagataeibacter xylinus [Kawano 2011, Shah 2018]
- NADH-dependent anti-Prelog specific ADH; Acetobacter aceti, Gluconacetobacter diazotrophicus, Komagataeibacter medellinensis, Aminobacter aminovorans, Acetobacter senegalensis, Komagataeibacter xylinus [Shah 2018]
- NADH:p-NTF-reductase; Saccharomyces cerevisiae [Kamenskikh 2018]
- Pcal_1311; Pyrobaculum calidifontis [Ashraf 2017a]
- PF0991 protein; Pyrococcus furiosus [Kube 2006]
- PF1960; Pyrococcus furiosus [Machielsen 2006]
- PFADH; Pyrococcus furiosus [Zhu 2009, Zhu 2006]
- SaADH; Sulfolobus acidocaldarius [Pennacchio 2010a]
- SaADH2; Sulfolobus acidocaldarius [Pennacchio 2013a]
- Saci_1232; Sulfolobus acidocaldarius [Pennacchio 2010a]
- SADH; Rhodococcus ruber [Borzecka 2013, Enugala 2020]
- SCAD; Saccharomyces cerevisiae [Li 2008]
- sec-ADH A; Rhodococcus ruber [Kosjek 2004]
- short-chain ADH; Sulfolobus acidocaldarius [Pennacchio 2010a]
- short-chain dehydrogenase/reductase; Sphingomonas sp. A1 [Beer 2018]
- short-chain NAD(H)-dependent dehydrogenase/reductase; Sulfolobus acidocaldarius [Pennacchio 2010a]
- slr1192; Synechocystis sp. PCC 6803 [Haghighi 2020]
- SSADH; Saccharolobus solfataricus [Ammendola 1995, Giordano 2003, Giordano 2004]
- SsADH-10; Saccharolobus solfataricus [Friest 2010]
- SSO2536 (locus name); Saccharolobus solfataricus [Friest 2010]
- ST0053; Sulfurisphaera tokodaii [Yanai 2009]
- Ta1316 ADH; Thermoplasma acidophilum [Marino-Marmolejo 2009]
- TaDH; Thermus sp. [Hoellrigl 2007]
- TBADH; Thermoanaerobacter brockii [Miroliaei 2002]
- Teth39_0206; Thermoanaerobacter pseudethanolicus [Chung 2015]
- Teth39_0218; Thermoanaerobacter pseudethanolicus [Chung 2015]
- Teth514_0627; Thermoanaerobacter sp. [Loder 2015]
- TK0845; Thermococcus kodakarensis [Wu 2013]
- Tsac_0416; Thermoanaerobacterium saccharolyticum [Lo 2015]
- Y-ADH; Saccharomyces cerevisiae [Vanni 2002]
- YADH; Saccharomyces cerevisiae [Leskovac 2002, Miroliaei 2002, Yoshimoto 2008]
- YADH-1; Saccharomyces cerevisiae [Men 2007]
- YIM1; Saccharomyces cerevisiae [Ouyang 2021]
- YLL056C; Saccharomyces cerevisiae [Wang 2017]
- YMR152W; Saccharomyces cerevisiae [Ouyang 2021]
- Ymr152wp; Saccharomyces cerevisiae [Ouyang 2021]

Organism:
- alleloenzyme AdhS; Drosophila melanogaster [Winberg 1988]
- class III enzyme; Mus musculus [Edenberg 1991]
- class IV enzyme; Rattus norvegicus [Pares 1990]
- Najas marina [Van Geyt 1987]

References:
[Van Geyt 1987] Van Geyt, J.; Jacobs, M.; Triest, L. Characterization of alcohol dehydrogenase in Najas marina L (1987), Aquat. Bot., 28, 129-141.
[Edenberg 1991] Edenberg, H.J.; Brown, C.J.; Carr, L.G.; Ho, W.H.; Hu, M.W. Alcohol dehydrogenase gene expression and cloning of the mouse chi-like ADH (1991), Adv. Exp. Med. Biol., 284, 253-262.
[Pares 1990] Pares, X.; Moreno, A.; Cederlund, E.; Hoeoeg, J.O.; Joernvall, H. Class IV mammalian alcohol dehydrogenase. Structural data of the rat stomach enzyme reveal a new class well separated from those already characterized (1990), FEBS Lett., 277, 115-118.
[Winberg 1988] Winberg, J.O.; McKinley-McKee, J.S. Drosophila melanogaster alcohol dehydrogenase. Biochemical properties of the NAD+-plus-acetone-induced isoenzyme conversion (1988), Biochem. J., 251, 223-227.
[Kim 2002] Kim, K.J.; Howard, A.J. Crystallization and preliminary X-ray diffraction analysis of the trigonal crystal form of Saccharomyces cerevisiae alcohol dehydrogenase I: evidence for the existence of Zn ions in the crystal (2002), Acta Crystallogr. Sect. D, 58, 1332-1334.
[Kosjek 2004] Kosjek, B.; Stampfer, W.; Pogorevc, M.; Goessler, W.; Faber, K.; Kroutil, W. Purification and characterization of a chemotolerant alcohol dehydrogenase applicable to coupled redox reactions (2004), Biotechnol. Bioeng., 86, 55-62.
[Leskovac 2002] Leskovac, V.; Trivic, S.; Pericin, D. The three zinc-containing alcohol dehydrogenases from bakers' yeast, Saccharomyces cerevisiae (2002), FEMS Yeast Res., 2, 481-494.
[Miroliaei 2002] Miroliaei, M.; Nemat-Gorgani, M. Effect of organic solvents on stability and activity of two related alcohol dehydrogenases: a comparative study (2002), Int. J. Biochem. Cell Biol., 34, 169-175.
[Vanni 2002] Vanni, A.; Anfossi, L.; Pessione, E.; Giovannoli, C. Catalytic and spectroscopic characterisation of a copper-substituted alcohol dehydrogenase from yeast (2002), Int. J. Biol. Macromol., 30, 41-45.
[Guy 2003a] Guy, J.E.; Isupov, M.N.; Littlechild, J.A. The structure of an alcohol dehydrogenase from the hyperthermophilic archaeon Aeropyrum pernix (2003), J. Mol. Biol., 331, 1041-1051.
[Koumanov 2003] Koumanov, A.; Benach, J.; Atrian, S.; Gonzalez-Duarte, R.; Karshikoff, A.; Ladenstein, R. The catalytic mechanism of Drosophila alcohol dehydrogenase: evidence for a proton relay modulated by the coupled ionization of the active site lysine/tyrosine pair and a NAD+ ribose OH switch (2003), Proteins, 51, 289-298.
[Inoue 2005] Inoue, K.; Makino, Y.; Itoh, N. Purification and characterization of a novel alcohol dehydrogenase from Leifsonia sp. strain S749: a promising biocatalyst for an asymmetric hydrogen transfer bioreduction (2005), Appl. Environ. Microbiol., 71, 3633-3641.
[Machielsen 2006] Machielsen, R.; Uria, A.R.; Kengen, S.W.; van der Oost, J. Production and characterization of a thermostable alcohol dehydrogenase that belongs to the aldo-keto reductase uperfamily (2006), Appl. Environ. Microbiol., 72, 233-238.
[Kalnenieks 2005] Kalnenieks, U.; Galinina, N.; Toma, M.M. Physiological regulation of the properties of alcohol dehydrogenase II (ADH II) of Zymomonas mobilis: NADH renders ADH II resistant to cyanide and aeration (2005), Arch. Microbiol., 183, 450-455.
[Haseba 2006] Haseba, T.; Duester, G.; Shimizu, A.; Yamamoto, I.; Kameyama, K.; Ohno, Y. In vivo contribution of class III alcohol dehydrogenase (ADH3) to alcohol metabolism through activation by cytoplasmic solution hydrophobicity (2006), Biochim. Biophys. Acta, 1762, 276-283.
[Mazzoni 2006] Mazzoni, C.; Iacchini, S.; Serafini, A.; Falcone, C. Characterization of a Kluyveromyces lactis mutant with altered regulation of mitochondrial alcohol dehydrogenases (2006), FEMS Yeast Res., 6, 421-427.
[Manriquez 2006] Manriquez, D.; El-Sharkawy, I.; Flores, F.B.; El-Yahyaoui, F.; Regad, F.; Bouzayen, M.; Latche, A.; Pech, J.C. Two highly divergent alcohol dehydrogenases of melon exhibit fruit ripening-specific expression and distinct biochemical characteristics (2006), Plant Mol. Biol., 61, 675-685.
[Trincone 1990] Trincone, A.; Lama, L.; Rella, R.; D'Auria, S.; Raia, C.A.; Nicolaus, B. Determination of hydride transfer stereospecificity of NADH-dependent alcohol-aldehyde/ketone oxidoreductase from Sulfolobus solfataricus (1990), Biochim. Biophys. Acta, 1041, 94-96.
[Ammendola 1995] Ammendola, S.; Raucci, G.; Incani, O.; Mele, A.; Tramontano, A.; Wallace, A. Replacing the glutamate ligand in the structural zinc site of Sulfolobus solfataricus alcohol dehydrogenase with a cysteine decreases thermostability. (1995), Protein Eng., 8, 31-37.
[Hoellrigl 2007] Hoellrigl, V.; Otto, K.; Schmid, A. Electroenzymatic asymmetric reduction of rac-3-methylcyclohexanone to (1S,3S)-3-methylcyclohexanol in organic/aqueous media catalyzed by a thermophilic alcohol dehydrogenase (2007), Adv. Synth. Catal., 349, 1337-1340.
[Pennacchio 2008] Pennacchio, A.; Pucci, B.; Secundo, F.; La Cara, F.; Rossi, M.; Raia, C.A. Purification and characterization of a novel recombinant highly enantioselective short-chain NAD(H)-dependent alcohol dehydrogenase from Thermus thermophilus (2008), Appl. Environ. Microbiol., 74, 3949-3958.
[Maestre 2008] Maestre, O.; Garcia-Martinez, T.; Peinado, R.A.; Mauricio, J.C. Effects of ADH2 overexpression in Saccharomyces bayanus during alcoholic fermentation (2008), Appl. Environ. Microbiol., 74, 702-707.
[Zhang 2007] Zhang, X.; Bruice, T.C. Temperature-dependent structure of the E x S complex of Bacillus stearothermophilus alcohol dehydrogenase (2007), Biochemistry, 46, 837-843.
[Lertwattanasakul 2007] Lertwattanasakul, N.; Sootsuwan, K.; Limtong, S.; Thanonkeo, P.; Yamada, M. Comparison of the gene expression patterns of alcohol dehydrogenase isozymes in the thermotolerant yeast Kluyveromyces marxianus and their physiological functions (2007), Biosci. Biotechnol. Biochem., 71, 1170-1182.
[Yoshimoto 2008] Yoshimoto, M.; Sato, M.; Yoshimoto, N.; Nakao, K. Liposomal encapsulation of yeast alcohol dehydrogenase with cofactor for stabilization of the enzyme structure and activity (2008), Biotechnol. Prog., 24, 576-582.
[Jelski 2008a] Jelski, W.; Zalewski, B.; Szmitkowski, M. The activity of class I, II, III, and IV alcohol dehydrogenase (ADH) isoenzymes and aldehyde dehydrogenase (ALDH) in liver cancer (2008), Digest. Dis. Sci., 53, 2550-2555.
[Li 2008] Li, G.Y.; Huang, K.L.; Jiang, Y.R.; Yang, D.L.; Ding, P. Preparation and characterization of Saccharomyces cerevisiae alcohol dehydrogenase immobilized on magnetic nanoparticles (2008), Int. J. Biol. Macromol., 42, 405-412.
[Men 2007] Men, L.; Wang, Y. The oxidation of yeast alcohol dehydrogenase-1 by hydrogen peroxide in vitro (2007), J. Proteome Res., 6, 216-225.
[Reverter-Branchat 2007] Reverter-Branchat, G.; Cabiscol, E.; Tamarit, J.; Sorolla, M.A.; Angeles de la Torre, M.; Ros, J. Chronological and replicative life-span extension in Saccharomyces cerevisiae by increased dosage of alcohol dehydrogenase 1 (2007), Microbiology, 153, 3667-3676.
[Laadan 2008] Laadan, B.; Almeida, J.R.; Radstroem, P.; Hahn-Haegerdal, B.; Gorwa-Grauslund, M. Identification of an NADH-dependent 5-hydroxymethylfurfural-reducing alcohol dehydrogenase in Saccharomyces cerevisiae (2008), Yeast, 25, 191-198.
[Peng 2008] Peng, H.; Wu, G.; Shao, W. The aldehyde/alcohol dehydrogenase (AdhE) in relation to the ethanol formation in Thermoanaerobacter ethanolicus JW200 (2008), Anaerobe, 14, 125-127.
[Markossian 2008] Markossian, K.A.; Golub, N.V.; Khanova, H.A.; Levitsky, D.I.; Poliansky, N.B.; Muranov, K.O.; Kurganov, B.I. Mechanism of thermal aggregation of yeast alcohol dehydrogenase I: role of intramolecular chaperone (2008), Biochim. Biophys. Acta, 1784, 1286-1293.
[Staab 2008] Staab, C.A.; Hellgren, M.; Hoeoeg, J.O. Medium- and short-chain dehydrogenase/reductase gene and protein families: Dual functions of alcohol dehydrogenase 3: implications with focus on formaldehyde dehydrogenase and S-nitrosoglutathione reductase activities (2008), Cell. Mol. Life Sci., 65, 3950-3960.
[Cea 2009] Cea, G.; Wilson, L.; Bolivar, J.; Markovits, A.; Illanes, A. Effect of chain length on the activity of free and immobilized alcohol dehydrogenase towards aliphatic alcohols (2009), Enzyme Microb. Technol., 44, 135-138.
[Jelski 2009] Jelski, W.; Orywal, K.; Panek, B.; Gacko, M.; Mroczko, B.; Szmitkowski, M. The activity of class I, II, III and IV of alcohol dehydrogenase (ADH) isoenzymes and aldehyde dehydrogenase (ALDH) in the wall of abdominal aortic aneurysms (2009), Exp. Mol. Pathol., 87, 59-62.
[Pennacchio 2009] Pennacchio, A.; Esposito, L.; Zagari, A.; Rossi, M.; Raia, C.A. Role of Tryptophan 95 in substrate specificity and structural stability of Sulfolobus solfataricus alcohol dehydrogenase (2009), Extremophiles, 13, 751-761.
[Palma-Gutierrez 2008] Palma-Gutierrez, H.; Rodriguez-Zavala, J.; Jasso-Chavez, R.; Moreno-Sanchez, R.; Saavedra, E. Gene cloning and biochemical characterization of an alcohol dehydrogenase from Euglena gracilis (2008), J. Eukaryot. Microbiol., 55, 554-561.
[Haseba 2008] Haseba, T.; Sugimoto, J.; Sato, S.; Abe, Y.; Ohno, Y. Phytophenols in whisky lower blood acetaldehyde level by depressing alcohol metabolism through inhibition of alcohol dehydrogenase 1 (class I) in mice (2008), Metab. Clin. Exp., 57, 1753-1759.
[Marino-Marmolejo 2009] Marino-Marmolejo, E.N.; De Leon-Rodriguez, A.; de la Rosa, A.P.; Santos, L. Heterologous expression and characterization of an alcohol dehydrogenase from the archeon Thermoplasma acidophilum (2009), Mol. Biotechnol., 42, 61-67.
[Yanai 2009] Yanai, H.; Doi, K.; Ohshima, T. Sulfolobus tokodaii ST0053 produces a novel thermostable, NAD-dependent medium-chain alcohol dehydrogenase (2009), Appl. Environ. Microbiol., 75, 1758-1763.
[Pennacchio 2013a] Pennacchio, A.; Sannino, V.; Sorrentino, G.; Rossi, M.; Raia, C.A.; Esposito, L. Biochemical and structural characterization of recombinant short-chain NAD(H)-dependent dehydrogenase/reductase from Sulfolobus acidocaldarius highly enantioselective on diaryl diketone benzil (2013), Appl. Microbiol. Biotechnol., 97, 3949-3964.
[Pennacchio 2010a] Pennacchio, A.; Giordano, A.; Pucci, B.; Rossi, M.; Raia, C.A. Biochemical characterization of a recombinant short-chain NAD(H)-dependent dehydrogenase/reductase from Sulfolobus acidocaldarius (2010), Extremophiles, 14, 193-204.
[Giordano 2003] Giordano, A.; Raia, C.A. Steady-state fluorescence properties of S. solfataricus alcohol dehydrogenase and its selenomethionyl derivative (2003), J. Fluoresc., 13, 17-24.
[Giordano 2004] Giordano, A.; Russo, C.; Raia, C.A.; Kuznetsova, I.M.; Stepanenko, O.V.; Turoverov, K.K. Highly UV-absorbing complex in selenomethionine-substituted alcohol dehydrogenase from Sulfolobus solfataricus (2004), J. Proteome Res., 3, 613-620.
[Suwannarangsee 2012] Suwannarangsee, S.; Kim, S.; Kim, O.C.; Oh, D.B.; Seo, J.W.; Kim, C.H.; Rhee, S.K.; Kang, H.A.; Chulalaksananukul, W.; Kwon, O. Characterization of alcohol dehydrogenase 3 of the thermotolerant methylotrophic yeast Hansenula polymorpha (2012), Appl. Microbiol. Biotechnol., 96, 697-709.
[Elleuche 2013] Elleuche, S.; Fodor, K.; Klippel, B.; von der Heyde, A.; Wilmanns, M.; Antranikian, G. Structural and biochemical characterisation of a NAD+-dependent alcohol dehydrogenase from Oenococcus oeni as a new model molecule for industrial biotechnology applications (2013), Appl. Microbiol. Biotechnol., 97, 8963-8975.
[Muralidharan 1986] Muralidharan, F.N.; Muralidharan, V.B. Characterization of phytol-phytanate conversion activity in rat liver (1986), Biochim. Biophys. Acta, 883, 54-62.
[Kawano 2011] Kawano, S.; Yano, M.; Hasegawa, J.; Yasohara, Y. Purification and characterization of an NADH-dependent alcohol dehydrogenase from Candida maris for the synthesis of optically active 1-(pyridyl)ethanol derivatives (2011), Biosci. Biotechnol. Biochem., 75, 1055-1060.
[Zhou 2013] Zhou, S.; Zhang, S.C.; Lai, D.Y.; Zhang, S.L.; Chen, Z.M. Biocatalytic characterization of a short-chain alcohol dehydrogenase with broad substrate specificity from thermophilic Carboxydothermus hydrogenoformans (2013), Biotechnol. Lett., 35, 359-365.
[Cederlund 2011] Cederlund, E.; Hedlund, J.; Hjelmqvist, L.; Jonsson, A.; Shafqat, J.; Norin, A.; Keung, W.M.; Persson, B.; Joernvall, H. Characterization of new medium-chain alcohol dehydrogenases adds resolution to duplications of the class I/III and the sub-class I genes (2011), Chem. Biol. Interact., 191, 8-13.
[Ostberg 2013] Ostberg, L.J.; Stroemberg, P.; Hedberg, J.J.; Persson, B.; Hoeoeg, J.O. Analysis of mammalian alcohol dehydrogenase 5 (ADH5): Characterisation of rat ADH5 with comparisons to the corresponding human variant (2013), Chem. Biol. Interact., 202, 97-103.
[Orywal 2011] Orywal, K.; Jelski, W.; Zdrodowski, M.; Szmitkowski, M. The activity of class I, II, III and IV alcohol dehydrogenase isoenzymes and aldehyde dehydrogenase in cervical cancer (2011), Clin. Biochem., 44, 1231-1234.
[Kube 2006] Kube, J.; Brokamp, C.; Machielsen, R.; van der Oost, J.; Maerkl, H. Influence of temperature on the production of an archaeal thermoactive alcohol dehydrogenase from Pyrococcus furiosus with recombinant Escherichia coli (2006), Extremophiles, 10, 221-227.
[Friest 2010] Friest, J.A.; Maezato, Y.; Broussy, S.; Blum, P.; Berkowitz, D.B. Use of a robust dehydrogenase from an archael hyperthermophile in asymmetric catalysis-dynamic reductive kinetic resolution entry into (S)-profens (2010), J. Am. Chem. Soc., 132, 5930-5931.
[Guy 2003b] Guy, J.E.; Isupov, M.N.; Littlechild, J.A. Crystallization and preliminary X-ray diffraction studies of a novel alcohol dehydrogenase from the hyperthermophilic archaeon Aeropyrum pernix (2003), Acta Crystallogr. Sect. D, 59, 174-176.
[Timpson 2012] Timpson, L.M.; Liliensiek, A.K.; Alsafadi, D.; Cassidy, J.; Sharkeym M.A.; Liddell, S.; Allers, T.; Paradisi, F. A comparison of two novel alcohol dehydrogenase enzymes (ADH1 and ADH2) from the extreme halophile Haloferax volcanii (2012), Appl. Microbiol. Biotechnol., 97, 195-203.
[Hirakawa 2004] Hirakawa, H.; Kamiya, N.; Kawarabayashi, Y.; Nagamune, T. Properties of an alcohol dehydrogenase from the hyperthermophilic archaeon Aeropyrum pernix K1 (2004), J. Biosci. Bioeng., 97, 202-206.
[Extance 2013] Extance, J.; Crennell, S.J.; Eley, K.; Cripps, R.; Hough, D.W.; Danson, M.J. Structure of a bifunctional alcohol dehydrogenase involved in bioethanol generation in Geobacillus thermoglucosidasius (2013), Acta Crystallogr. Sect. D, 69, 2104-2115.
[Wu 2013] Wu, X.; Zhang, C.; Orita, I.; Imanaka, T.; Fukui, T.; Xing, X.H. Thermostable alcohol dehydrogenase from Thermococcus kodakarensis KOD1 for enantioselective bioconversion of aromatic secondary alcohols (2013), Appl. Environ. Microbiol., 79, 2209-2217.
[Loder 2015] Loder, A.J.; Zeldes, B.M.; Garrison, G.D.; Lipscomb, G.L.; Adams, M.W.; Kelly, R.M. Alcohol selectivity in a synthetic thermophilic n-butanol pathway is driven by biocatalytic and thermostability characteristics of constituent enzymes (2015), Appl. Environ. Microbiol., 81, 7187-7200.
[Chung 2015] Chung, D.; Cha, M.; Snyder, E.; Elkins, J.; Guss, A.; Westpheling, J. Cellulosic ethanol production via consolidated bioprocessing at 75°C by engineered Caldicellulosiruptor bescii (2015), Biotechnol. Biofuels, 8, 163.
[Kannuchamy 2016] Kannuchamy, S.; Mukund, N.; Saleena, L.M. Genetic engineering of Clostridium thermocellum DSM1313 for enhanced ethanol production (2016), BMC Biotechnol., 16, 34.
[Kontani 2014] Kontani, A.; Masuda, M.; Matsumura, H.; Nakamura, N.; Yohda, M.; Ohno, H. A bioanode using thermostable alcohol dehydrogenase for an ethanol biofuel cell operating at high temperatures (2014), Electroanalysis, 26, 682-686.
[Lo 2015] Lo, J.; Zheng, T.; Hon, S.; Olson, D.G.; Lynd, L.R. The bifunctional alcohol and aldehyde dehydrogenase gene, adhE, is necessary for ethanol production in Clostridium thermocellum and Thermoanaerobacterium saccharolyticum (2015), J. Bacteriol., 197, 1386-1393.
[Brown 2011] Brown, S.; Guss, A.; Karpinets, T.; Parks, J.; Smolin, N.; Yang, S.; Land, M.; Klingeman, D.; Bhandiwad, A.; Rodriguez Jr., M.; Raman, B.; Shao, X.; Mielenz, J.; Smith, J.; Keller, M.; Lynd, L. Mutant alcohol dehydrogenase leads to improved ethanol tolerance in Clostridium thermocellum (2011), Proc. Natl. Acad. Sci. USA, 108, 13752-13757.
[Basen 2014] Basen, M.; Schut, G.J.; Nguyen, D.M.; Lipscomb, G.L.; Benn, R.A.; Prybol, C.J.; Vaccaro, B.J.; Poole, F.L.; Kelly, R.M.; Adams, M.W. Single gene insertion drives bioalcohol production by a thermophilic archaeon (2014), Proc. Natl. Acad. Sci. USA, 111, 17618-17623.
[Chung 2014] Chung, D.; Cha, M.; Guss, A.M.; Westpheling, J. Direct conversion of plant biomass to ethanol by engineered Caldicellulosiruptor bescii (2014), Proc. Natl. Acad. Sci. USA, 111, 8931-8936.
[Takeda 2014] Takeda, M.; Anamizu, S.; Motomatsu, S.; Chen, X.; Thapa Chhetri, R. Identification and characterization of a mycobacterial NAD+-dependent alcohol dehydrogenase with superior reduction of diacetyl to (S)-acetoin (2014), Biosci. Biotechnol. Biochem., 78, 1879-1886.
[Kasprzak 2016] Kasprzak, J.; Rauter, M.; Riechen, J.; Worch, S.; Baronian, K.; Bode, R.; Schauer, F.; Kunze, G. Characterization of an Arxula adeninivorans alcohol dehydrogenase involved in the metabolism of ethanol and 1-butanol (2016), FEMS Yeast Res., 16, pii: fow018.
[Borzecka 2013] Borzecka, W.; Lavandera, I.; Gotor, V. Synthesis of enantiopure fluorohydrins using alcohol dehydrogenases at high substrate concentrations (2013), J. Org. Chem., 78, 7312-7317.
[Wang 2017] Wang, H.; Xiao, D.; Zhou, C.; Wang, L.; Wu, L.; Lu, Y.; Xiang, Q.; Zhao, K.; Li, X.; Ma, M. YLL056C from Saccharomyces cerevisiae encodes a novel protein with aldehyde reductase activity (2017), Appl. Microbiol. Biotechnol., 101, 4507-4520.
[Ashraf 2017a] Ashraf, R.; Rashid, N.; Kanai, T.; Imanaka, T.; Akhtar, M. Pcal_1311, an alcohol dehydrogenase homologue from Pyrobaculum calidifontis, displays NADH-dependent high aldehyde reductase activity (2017), Extremophiles, 21, 1101-1110.
[Kwak 2014] Kwak, M.K.; Ku, M.; Kang, S.O. NAD+-linked alcohol dehydrogenase 1 regulates methylglyoxal concentration in Candida albicans (2014), FEBS Lett., 588, 1144-1153 .
[Tsuji 2016b] Tsuji, K.; Yoon, K.S.; Ogo, S. Biochemical characterization of a bifunctional acetaldehyde-alcohol dehydrogenase purified from a facultative anaerobic bacterium Citrobacter sp. S-77 (2016), J. Biosci. Bioeng., 121, 253-258 .
[Abdallah 2018] Abdallah, W.; Solanki, K.; Banta, S. Insertion of a calcium-responsive beta-roll domain into a thermostable alcohol dehydrogenase enables tunable control over cofactor selectivity (2018), ACS Catal., 8, 1602-1613 .
[Zhu 2009] Zhu, D.; Hyatt, B.; Hua, L. Enzymatic hydrogen transfer reduction of alpha-chloro aromatic ketones catalyzed by a hyperthermophilic alcohol dehydrogenase (2009), J. Mol. Catal. B, 56, 272-276 .
[Beer 2018] Beer, B.; Pick, A.; Doering, M.; Lommes, P.; Sieber, V. Substrate scope of a dehydrogenase from Sphingomonas species A1 and its potential application in the synthesis of rare sugars and sugar derivatives (2018), Microb. Biotechnol., 11, 747-758 .
[Solanki 2017] Solanki, K.; Abdallah, W.; Banta, S. Engineering the cofactor specificity of an alcohol dehydrogenase via single mutations or insertions distal to the 2'-phosphate group of NADP(H) (2017), Protein Eng. Des. Sel., 30, 373-380 .
[Zhu 2006] Zhu, D.; Malik, H.; Hua, L. Asymmetric ketone reduction by a hyperthermophilic alcohol dehydrogenase. The substrate specificity, enantioselectivity and tolerance of organic solvents (2006), Tetrahedron Asymmetry, 17, 3010-3014 .
[Enugala 2020] Enugala, T.; Morato, M.; Kamerlin, S.; Widersten, M. The role of substrate-coenzyme crosstalk in determining turnover rates in Rhodococcus ruber alcohol dehydrogenase (2020), ACS Catal., 10, 9115-9128 .
[Huang 2018] Huang, L.; Sayoga, G.; Hollmann, F.; Kara, S. Horse liver alcohol dehydrogenase-catalyzed oxidative lactamization of amino alcohols (2018), ACS Catal., 8, 8680-8684 .
[Haghighi 2020] Haghighi, O.; Moradi, M. In silico study of the structure and ligand interactions of alcohol dehydrogenase from cyanobacterium Synechocystis sp. PCC 6803 as a key enzyme for biofuel production (2020), Appl. Biochem. Biotechnol., 192, 1346-1367 .
[Kamenskikh 2018] Kamenskikh, K.; Vekshin, N. Reactions of NADH oxidation by tetrazolium and ubiquinone catalyzed by yeast alcohol dehydrogenase (2018), Appl. Biochem. Microbiol., 54, 316-319 .
[Dumont 2018] Dumont, S.; Bykova, N.V.; Khaou, A.; Besserour, Y.; Dorval, M.; Rivoal, J. Arabidopsis thaliana alcohol dehydrogenase is differently affected by several redox modifications (2018), PLoS ONE, 13, e0204530 .
[Shah 2018] Shah, S.; Agera, R.; Sharma, P.; Sunder, A.; Bajwa, H.; James, H.; Gaikaiwari, R.; Wangikar, P. Development of biotransformation process for asymmetric reduction with novel anti-Prelog NADH-dependent alcohol dehydrogenases (2018), Process Biochem., 70, 71-78 .
[Ashraf 2017b] Ashraf, R.; Rashid, N.; Basheer, S.; Aziz, I.; Akhtar, M. Glutathione-dependent formaldehyde dehydrogenase homolog from Bacillus subtilis strain R5 is a propanol-preferring alcohol dehydrogenase (2017), Biochemistry, 82, 13-23 .
[Van Lis 2017] Van Lis, R.; Popek, M.; Coute, Y.; Kosta, A.; Drapier, D.; Nitschke, W.; Atteia, A. Concerted up-regulation of aldehyde/alcohol dehydrogenase (ADHE) and starch in Chlamydomonas reinhardtii increases survival under dark anoxia (2017), J. Biol. Chem., 292, 2395-2410 .
[Ouyang 2021] Ouyang, Y.; Li, Q.; Kuang, X.; Wang, H.; Wu, J.; Ayepa, E.; Chen, H.; Abrha, G.; Zhang, Z.; Li, X.; Ma, M. YMR152W from Saccharomyces cerevisiae encoding a novel aldehyde reductase for detoxification of aldehydes derived from lignocellulosic biomass (2021), J. Biosci. Bioeng., 131, 39-46 .
[Pony 2020] Pony, P.; Rapisarda, C.; Terradot, L.; Marza, E.; Fronzes, R. Filamentation of the bacterial bi-functional alcohol/aldehyde dehydrogenase AdhE is essential for substrate channeling and enzymatic regulation (2020), Nat. Commun., 11, 1426 .